Organism: Mus musculus

Receptors in cell-cell communication lists:
- Cd36 (Platelet glycoprotein 4): listed by CellChatDB v2, LIANA mouse consensus, OmniPath ligrecextra; THBS signalling; ecm-receptor; KEGG: mmu04512; stimulation
- Sdc1 (Syndecan-1): listed by CellChatDB v2, LIANA mouse consensus, OmniPath ligrecextra; THBS signalling; ecm-receptor; KEGG: mmu04512; stimulation; PMID 1969657
- Cd47 (Leukocyte surface antigen CD47): listed by CellChatDB v2, LIANA mouse consensus; THBS signalling; ecm-receptor; KEGG: mmu04512
- Itga3+Itgb1: listed by CellChatDB v2, LIANA mouse consensus; THBS signalling; ecm-receptor; KEGG: mmu04512
- Itgav+Itgb3: listed by CellChatDB v2, LIANA mouse consensus; THBS signalling; ecm-receptor; KEGG: mmu04512
- Notch1 (Neurogenic locus notch homolog protein 1): listed by CellTalkDB, ConnectomeDB2025; PMID 23615612
- Sdc4 (Syndecan-4): listed by CellChatDB v2, OmniPath ligrecextra; THBS signalling; ecm-receptor; KEGG: mmu04512; stimulation
- A0A2R8W6P0: listed by OmniPath ligrecextra; stimulation
- Fkbp1b (Peptidyl-prolyl cis-trans isomerase FKBP1B): listed by NicheNet v1; predicted
- Itga5 (Integrin alpha-5): listed by ConnectomeDB2025; inferred from the human pair; PMID 32567740
- Itgb1 (Integrin beta-1): listed by ConnectomeDB2025; inferred from the human pair; PMID 32567740
- Itgb5 (Integrin beta-5): listed by ConnectomeDB2025; inferred from the human pair; PMID 32567740
- Lrp1 (Prolow-density lipoprotein receptor-related protein 1): listed by NicheNet v1; predicted

Ligand: Thbs4
Protein name: Thrombospondin-4